Data on one enzyme class from the literature (BRENDA)
Reaction: a [methyl-Co(III) methanol-specific corrinoid protein] + coenzyme M = methyl-CoM + a [Co(I) methanol-specific corrinoid protein]
Reaction and mechanism in Methanosarcina barkeri: a [methyl-Co(III) methanol-specific corrinoid protein] + CoM = methyl-CoM + a [Co(I) methanol-specific corrinoid protein] coenzyme M binds with its thiol group to the zinc in the active site of MtaA forming a coenzyme M thiolate zinc complex [Sauer 2000]
Natural substrates and products in Methanosarcina barkeri: transferase MtaA catalyzes the transfer of the methyl group from methylated transferase MtaBC to coenzyme M. Instead of methylated transferase MtaBC, MtaA can also use free methylcobalamin as the methyl donor. MtaA activates coenzyme M for nucleophilic attack of the methyl group of the methylcobamide [Sauer 1997]; a [methyl-Co(III) methanol-specific corrinoid protein] + coenzyme M -> methyl-CoM + a [Co(I) methanol-specific corrinoid protein] [Sauer 1998, Sauer 2000]; a [methyl-Co(III) methanol-specific corrinoid protein] + coenzyme M <=> methyl-CoM + a [Co(I) methanol-specific corrinoid protein] [Sauer 1999, Krüer 2002, LeClerc 1996]; conversions of monomethylamine and dimethylamine to CH3-SCoM are dependent upon MT2-A, and are not supported by MT2-M. In contrast, MT2-M acts specifically in metabolism of methanol, but does not substitute for MT2-A in conversion of monomethylamine or dimethylamine. Nevertheless, both isozymes are capable of supporting the conversion of trimethylamine [LeClerc 1996]; a [methyl-Co(III) methanol-specific corrinoid protein] + CoM -> methyl-CoM + a [Co(I) methanol-specific corrinoid protein] [Dong 2017]
Substrates and products in Methanosarcina barkeri: recombinant MtaA catalyzes the formation of methyl-coenzyme M from free CH3-cob(III)alamin and coenzyme M at specific rates comparable to those predicted for MtaA-catalyzed MtaC demethylation [Sauer 1998]; in the assay for methanol:coenzyme M methyltransferase activity cob(I)alamin can be substituted by cob(I)inamide which is devoid of the nucleotide loopmethylation of cob(I)inamide with methanol is dependent on imidazole but not on the demethylation of methylcob(III)inamide with coenzyme M [Sauer 1999]; a [methyl-Co(III) methanol-specific corrinoid protein] + coenzyme M -> methyl-CoM + a [Co(I) methanol-specific corrinoid protein] [Sauer 2000]; a [methyl-Co(III) methanol-specific corrinoid protein] + 3-mercaptopropanoic acid <=> methyl-3-mercaptopropanoic acid + a [Co(I) methanol-specific corrinoid protein] [LeClerc 1996]; a [methyl-Co(III) methanol-specific corrinoid protein] + coenzyme M <=> methyl-CoM + a [Co(I) methanol-specific corrinoid protein] (the enzyme methylcobamide:CoM methyltransferase, MT2, catalyzes the transfer of the methyl group from the MT1-bound methylcobamide prosthetic group to coenzyme M) [LeClerc 1996]; a [methyl-Co(III) methanol-specific corrinoid protein] + CoM <=> methyl-CoM + a [Co(I) methanol-specific corrinoid protein] [Dong 2017]; the reaction for possible production of methanol from the anaerobic oxidation of methane can be reversed in vitro. Develoment of an in vitro functional assay that demonstrates MtaABC can catalyze the energetically unfavorable reverse reaction starting from methyl coenzyme M and generating methanol as a product, overview. MtaABC enzyme protein complex to catalyze the methyl transfer from methanol to CoM to form methyl-CoM, which is energetically favorable in the forward reaction. MtaB catalyzes a methyl transfer from methanol to the corrinoid cofactor of the MtaC subunit. MtaA then catalyzes the transfer of the methyl group to CoM to form methyl-CoM. DTNB assays for the forward and reverse MtaABC reactions. Methylcobalamin assay of purified recombinant MtaA.Demethylation of methylcobalamin in a CoM-dependent manner by MtaA [Dong 2017]
Metals and ions in Methanosarcina barkeri: Zn2+ (dependent on, kinetics, overview) [Sauer 1997]; Zn2+ (required) [Sauer 1998]; Co2+ (Zn2+ can be substituted by Co2+) [Sauer 1999]; Zn2+ (Mta contains 1 mol Zn2+ per mol of enzyme, Zn2+ can be substituted by Co2+) [Sauer 1999]; Co2+ required, the apoprotein reacts with zinc or cobalt to the fully active holoenzyme [Sauer 2000]; Zn21 or Co21 are required for MtaA activity, Zn2+ can be replaced by Co2+ but not by Mg2+, the kinetics of activation by Co2+ being similarily slow. About 1 mol of transition metal is bound per mol of protein. The role of the transition metal in MtaA is to lower the microscopic pKa of the thiol group of coenzyme M by coordination to the zinc, and thus to increase its nucleophilicity for methyl group attack, pKZn2+ of MtaA is over 15 [Sauer 2000]; Zn2+ 1 mol per mol of enzyme, required, the apoprotein reacts with zinc or cobalt to the fully active holoenzyme [Sauer 2000]; Zn2+ (dependent on, wild-type MtaA has a zinc content of 0.91 mol/mol, binding structure, overview) [Krüer 2002]; Zn2+ [LeClerc 1996]
Activators (+) in Methanosarcina barkeri: Ti(III) citrate [Sauer 1998]; methanol (MtaB plus methanol positively affect the catalytic efficiency of MtaA. activation of MtaA by MtaB is methanol-dependent. Methylation of cob(I)inamide with methanol is dependent on imidazole but not on the demethylation of methylcob(III)inamide with coenzyme M. The demethylation reaction is even inhibited by imidazole) [Sauer 1999]; MtaB (MtaB plus methanol positively affect the catalytic efficiency of MtaA. activation of MtaA by MtaB is methanol-dependent. Methylation of cob(I)inamide with methanol is dependent on imidazole but not on the demethylation of methylcob(III)inamide with coenzyme M. The demethylation reaction is even inhibited by imidazole) [Sauer 1999]; Ti(III) citrate (increases the specific activity of MtaA by 60% and decreases the apparent Km for methylcob(III)-alamin from 0.003 mM to below 0.001 mM) [Sauer 1999]
Inhibitors (-) in Methanosarcina barkeri: imidazole (the demethylation of cob(I)inamide reaction is inhibited by imidazole. Imidazole does not inhibit methyltransfer from methylcob(III)alamin to coenzyme M at 10 mM) [Sauer 1999]; EDTA 75% inhibition at 1 mM, complete inhibition at 2 mM, reversible by Zn2+ addition, competitive versus Zn2+, kinetics, overview [Sauer 2000]; 1 mm nitrilotriacetic acid has almost no effect on the MtaA activity [Sauer 2000]
KM in Methanosarcina barkeri: MtaA kinetics, overview. Demethylation of methylcob(III)alamin catalysed by MtaA alone exhibit apparent Km for cob(I)alamin and methylcob(III)alamin of above 1 mm [Sauer 1999]; steady-state kinetics of isozymes MT2-A and MT2-M, overview [LeClerc 1996]; kinetics [Dong 2017]
Specific activity in Methanosarcina barkeri: 5.5 µmol/min/mg (purified recombinant enzyme, pH 7.2, 37°C) [Harms 1996]; 0.2 µmol/min/mg (MtaA with substrate methylcob(III)-alamin, pH 7.0, 37°C) [Sauer 1999]; 8 µmol/min/mg (MtaA with substrate methylcob(III)inamide, 50 mM methylcob(III)inamide as substrate show an activity of 8 U/mg, approximately 40fold higher than with 50 mM methylcob(III)-alamin, pH 7.0, 37°C) [Sauer 1999]; 0.01 µmol/min/mg (purified recombinant mutant C239A MtaA, pH 7.0, 37°C) [Krüer 2002]; 0.02 µmol/min/mg (purified recombinant mutant H237A MtaA, pH 7.0, 37°C) [Krüer 2002]; 0.3 µmol/min/mg (purified recombinant wild-type MtaA, pH 7.0, 37°C) [Krüer 2002]; 0.154 µmol/min/mg (MT2 activity in recombinant Escherichia coli cells transfected with gene cmtM, pH 7.2, 37°C) [LeClerc 1996]; 1.21 µmol/min/mg (MT2 activity in recombinant Escherichia coli cells transfected with gene cmtA, pH 7.2, 37°C) [LeClerc 1996]; 2.2 µmol/min/mg (MT2 activity in cells grown on trimethylamine, pH 7.2, 37°C) [LeClerc 1996]; 7.5 µmol/min/mg (MT2 activity in cells grown on methanol, pH 7.2, 37°C) [LeClerc 1996]
Function in Methanosarcina barkeri: metabolism (the enzyme system from Methanosarcina barkeri is composed of two methyltransferases, transferase MT1, which is composed of a 50-kDa subunit, MtaB, and a 27-kDa corrinoid-harbouring subunit, MtaC, catalyzes the methylation of free cob(1)alamin with methanol, EC 2.1.1.90, and transferase MT2 catalyzes the transfer of the methyl group from CH,-MT1 to coenzyme M. Instead of CH,-MTI, MtaA can also use free methylcobalamin as the methyl donor. MtaC with its supernucleophilic cobamide prosthetic group accepts the methyl group from methanol and passes it to coenzyme M, MtaB activates methanol for nucleophilic attack by the cob(1)amide, and MtaA activates coenzyme M for nucleophilic attack of the methyl group of the methylcobamide) [Sauer 1997]; evolution (Methanosarcina barkeri contains an isoenzyme of MtaA designated MtbA. The isoenzyme reacts with MtaC with only 2.5% of the activity of MtaA) [Sauer 1998]; metabolism (the enzyme system catalyzing the formation of methyl-coenzyme M from methanol and coenzyme M in Methanosarcina barkeri is composed of the three different polypeptides MtaA, MtaB and MtaC of which MtaC harbors a corrinoid prosthetic group) [Sauer 1998]; the enzyme system catalyzing the formation of methyl-coenzyme M from methanol and coenzyme M in Methanosarcina barkeri is composed of the three different polypeptides MtaA, MtaB and MtaC of which MtaC harbors a corrinoid prosthetic group [Sauer 1998]; metabolism (methyl-coenzyme M formation from coenzyme M and methanol in Methanosarcina barkeri is catalysed by an enzyme system composed of three polypeptides MtaA, MtaB and MtaC, the latter of which harbours a corrinoid prosthetic group. We report here that MtaC can be substituted by free cob(I)alamin which is methylated with methanol in an MtaB-catalysed reaction and demethylated with coenzyme M in an MtaA-catalysed reaction) [Sauer 1999]; physiological function (a positive effect of MtaA on the catalytic efficiency of MtaB is specific for MtaA. In the absence of MtaA no effect is observed, while in the presence of MtaA the formation of methylcob(III)alamin from methanol and cob(I)alamin is apparently inhibited by coenzyme M, probably because under these conditions MtaA actively catalyses the demethylation of methylcob(III)alamin. MtaB plus methanol positively affect the catalytic efficiency of MtaA) [Sauer 1999]; MtaC and MtaB form a tight complex and the encoding genes form a transcription unit, whereas MtaA purifies separately and its encoding gene is located separately [Sauer 2000]
Function in Methanosarcina barkeri: physiological function the methyltransferase designated MtaA together with the proteins MtaB and MtaC mediate the formation of methyl-coenzyme M from methanol and coenzyme M. MtaC is a 28-kDa corrinoid protein, MtaB, EC 2.1.1.90, catalyzes the methylation of MtaC and MtaA catalyzes the demethylation of methylated MtaC [Sauer 2000]; enzyme complex structure analysis and structure-function analysis, overview [Dong 2017]; physiological function (methanol:coenzyme M methyltransferase is an enzyme complex composed of three subunits, MtaA, MtaB, and MtaC, found in methanogenic archaea and is needed for their growth on methanol ultimately producing methane. MtaABC catalyzes the energetically favorable methyl transfer from methanol to coenzyme M to form methyl coenzyme M, an important reaction for possible production of methanol from the anaerobic oxidation of methane) [Dong 2017]
Expression in Methanosarcina barkeri: up-regulated (mtaA is induced by growth on methanol) [Harms 1996]
Source tissue in Methanosarcina barkeri: cell culture (the isozymes MT2-A and MT2-M are differentially expressed depending upon the substrate available for growth) [LeClerc 1996]
Variants in Methanosarcina barkeri: C239A (site-directed mutagenesis, mutation of the residue involved in zinc coordination in MtaA results in reduced zinc content and reduced activity compared to the wild-type enzyme) [Krüer 2002]; H237A (site-directed mutagenesis, mutation of the residue involved in zinc coordination in MtaA results in reduced zinc content and reduced activity compared to the wild-type enzyme) [Krüer 2002]
Subunits in Methanosarcina barkeri: x * 50000 [Sauer 2000]; x * 34000, isozymes MT2-A and MT2-M, SDS-PAGE, x * 36700, about, isozyme MT2-A, sequence calculation [LeClerc 1996]; the isozymes MT2-A and MT2-M differ in their overall charge [LeClerc 1996]; x * 36000, recombinant His-tagged MtaA, SDS-PAGE [Dong 2017]
Molecular weight in Methanosarcina barkeri: 50000 x * 50000 [Sauer 2000]; 34000 Da (x * 34000, isozymes MT2-A and MT2-M, SDS-PAGE, x * 36700, about, isozyme MT2-A, sequence calculation) [LeClerc 1996]; 36700 Da (x * 34000, isozymes MT2-A and MT2-M, SDS-PAGE, x * 36700, about, isozyme MT2-A, sequence calculation) [LeClerc 1996]
pH optimum in Methanosarcina barkeri: 7.2 (assay at) [Harms 1996, LeClerc 1996, Dong 2017]; 7 (assay at) [Sauer 1998, Sauer 1999, Krüer 2002]
Temperature optimum in Methanosarcina barkeri: 37 °C (assay at) [Harms 1996, Sauer 1998, Sauer 1999, Krüer 2002, LeClerc 1996]; 37 assay at [Sauer 2000]
Cloning in Methanosarcina barkeri: gene mtaA, DNA and amino acid sequence determination and analysis, gene mtaA is monocislronically transcribed, transcription of the gene is positively controlled by the growth substrate rnethanol, overexpression of the His6-tagged enzyme in Escherichia coli strain M15 [Harms 1996]; genes mtaA and mtaB, expression of N-terminally His-tagged isozymes MtaA and MtbA in Escherichia coli strain M15 [Sauer 1998]; gene mtaA, expression of His-tagged MtaA in Escherichia coli strain M15 [Sauer 1999]; overexpression of His-tagged inactive MtaA apoprotein in Escherichia coli strain M15 grown in the presence of 2 mM EDTA [Sauer 2000]; gene mtaA, sequence comparison, expression of His-tagged MtaA in Escherichia coli strain M15 [Krüer 2002]; genes cmtA and cmtM, DNA and amino acid sequence determination and analysis, expressionin Escherichia coli strain XL-1 Blue [LeClerc 1996]; gene mtaA, recombinant expression as enzyme complex Methanosarcina barkeri MtaABC in Escherichia coli, recombinant expression of His-tagged MtaA in Escherichia coli [Dong 2017]
Purification in Methanosarcina barkeri: recombinant His6-tagged MtaA from Escherichia coli strain M15 to homogeneity by nickel affinity and anion exchange chromatography [Harms 1996]; recombinant N-terminally His-tagged isozymes MtaA and MtbA from Escherichia coli strain M15 by nickel affinity chromatography [Sauer 1998]; recombinant His-tagged MtaA from Escherichia coli strain M15 by nickel affinity and anion exchange chromatography to homogeneity [Sauer 1999]; recombinant His-tagged apo MtaA from Escherichia coli strain M15 by nickel affinity and anionexchange chromatography [Sauer 2000]; recombinant His-tagged MtaA from Escherichia coli by nickel affinity chromatography, dialysis, and anion exchange chromatography [Dong 2017]
Application in Methanosarcina barkeri: biofuel production (demonstration of an in vitro ability of MtaABC to produce methanol may ultimately enable the anaerobic oxidation of methane to produce methanol and from methanol alternative fuel or fuel-precursor molecules) [Dong 2017]; synthesis (in vitro methanol production from methyl coenzyme M using the Methanosarcina barkeri MtaABC protein complex) [Dong 2017]
Organism in Methanosarcina barkeri: gene mtaA [Sauer 2000]
Specific activity (µmol/min/mg) in Methanosarcina barkeri: 2 purified Zn2+-containing holoenzyme, pH 7.0, 37°C [Sauer 2000]
pH Optimum in Methanosarcina barkeri: 7 assay at [Sauer 2000]
Natural substrates and products in Methanosarcina acetivorans: methyltransferase 2, MT2, transfers the methyl group from the methylated corrinoid protein to coenzyme M, i.e. 2-mercaptoethanesulfonic acid. Methyl-coenzyme M is then disproportionated, with one molecule being oxidized to CO2 to provide the six electrons required for reduction of three additional methyl-coenzyme M molecules to methane [Pritchett 2005]
Specific activity in Methanosarcina acetivorans: specific activities of diverse mtaCBA transcripts from cells with different growth conditions, overview [Opulencia 2009]; 0.5377 µmol/min/mg (mtaC3B3A1 strain, cells grown on trimethylamine with tetracycline, pH 7.0, 37°C) [Opulencia 2009]; 0.5657 µmol/min/mg (mtaC3B3A1 strain, cells grown on methanol with tetracycline, pH 7.0, 37°C) [Opulencia 2009]
Function in Methanosarcina acetivorans: evolution (specific MT1/corrinoid pairs have been identified for methanol (MtaC, MtaB), trimethylamine (MttC, MttB), dimethylamine (MtbC, MtbB), methylamine (MtmC, MtmB) and methylsulfide (MtsA, MtsB). MT2 proteins are somewhat less specific with MtaA being used for methanol, and poorly for trimethylamine showing 5% of the methanol-dependent activity, and an enzyme designated MtbA, EC 2.1.1.1247, being used for all three methylamines. The MtsA protein apparently catalyses both MT1 and MT2 reactions in the activation of dimethylsulfide) [Pritchett 2005]; metabolism (methanol catabolism in Methanosarcina species requires the concerted effort of methanol:5-hydroxybenzimidazolylcobamide methyltransferase, MtaB, a corrinoid-containing methyl-accepting protein, MtaC, and Co-methyl-5-hydroxybenzimidazolylcobamide:2-mercapto-ethanesulfonic acid methyltransferase, MtaA) [Pritchett 2005]; metabolism (all combinations of MtaC, MtaB, and MtaA can form functional methanol-specific methyltransferase 1/2, MT1/MT2, complexes. Substrate-dependent, posttranscriptional regulation of mtaCBA operons, overview) [Opulencia 2009]
Source tissue in Methanosarcina acetivorans: cell culture (cell growth on methanol, or trimethylamine, both with tetracycline) [Opulencia 2009]; the mtaCBA transcripts show different stabilities, which are strongly influenced by the growth substrate [Opulencia 2009]
pH optimum in Methanosarcina acetivorans: 7 (assay at) [Opulencia 2009]
Temperature optimum in Methanosarcina acetivorans: 37 °C (assay at) [Opulencia 2009]
Cloning in Methanosarcina acetivorans: genes mtaA1 and mtaA2, overexpression of N-terminally His6-tagged mtaA1 in Escherichia coli strain BL21(DE3), strains carrying various combinations of mtaC, mtaB, and mtaA expressed from the strong, tetracycline-regulated PmcrB(tetO1) promoter exhibit similar growth characteristics on methanol, showing that all combinations of MtaC, MtaB, and MtaA can form functional MT1/MT2 complexes. Variations in activity correlate with differences in protein abundance, despite the fact that all the encoding genes are expressed from the same promoter, overview. The mtaCBA transcripts show different stabilities, which are strongly influenced by the growth substrate, quantitative expression and activity analysis, overview [Opulencia 2009]
Purification in Methanosarcina acetivorans: recombinant N-terminally His6-tagged mtaA1 in Escherichia coli strain BL21(DE3) by affinity chromatography [Opulencia 2009]
Expression in Methanosarcina thermophila: up-regulated (methanol induces the expression of mtaA-1) [Ding 2002]
Source tissue in Methanosarcina thermophila: culture condition:methanol-grown cell (expression of MtaA-1, no expression of MtaA-2) [Ding 2002]; neither MtaA-1 nor MtaA-2 are detected in acetate-grown cells and in trimethylamine-grown cells [Ding 2002]
Natural substrates and products in Methanosarcina barkeri Fusaro / DSM 804: a [methyl-Co(III) methanol-specific corrinoid protein] + coenzyme M <=> methyl-CoM + a [Co(I) methanol-specific corrinoid protein] [Krüer 2002]

Natural substrates and products in Methanosarcina barkeri Fusaro, DSM 804: a [methyl-Co(III) methanol-specific corrinoid protein] + coenzyme M <=> methyl-CoM + a [Co(I) methanol-specific corrinoid protein] [Krüer 2002]

Enzyme: EC 2.1.1.246: [methyl-Co(III) methanol-specific corrinoid protein]:coenzyme M methyltransferase.
Class: Transferases > Transferring one-carbon groups > Methyltransferases
Synonyms: Co-methyl-5-hydroxybenzimidazolylcobamide:2-mercapto-ethanesulphonic acid methyltransferase, methanol-specific methyltransferase 2, methanol:cob(I)alamin methyltransferase, methanol:coenzyme M methyltransferase, methylcobalamin:coenzyme M methyltransferase, methylcobamide:coenzyme M methyltransferase, methylcobamide:CoM methyltransferase, methyltransferase 2, MT2, MT2-A, MT2-M, mtaA
MetaCyc pathways: methanogenesis from methanol
KEGG pathways: Methane metabolism; Microbial metabolism in diverse environments
Protein in Methanosarcina barkeri: studied in [Sauer 1997, Sauer 1998, Sauer 2000]; Fusaro, gene mtaA [Harms 1996]; gene mtaA [Sauer 1999]; DSM 804, gene mtaA [Krüer 2002]; mtbA (O30640) (isozymes MT2-A and MT2-M encoded by genes cmtA and cmtM) [LeClerc 1996]; mtaA (Q48949) [Dong 2017]
Names used in Methanosarcina barkeri: methanol:cob(I)alamin methyltransferase [Sauer 1997]; mtaA [Sauer 1997, Harms 1996, Sauer 1999, Sauer 2000, Krüer 2002, Dong 2017]; methylcobalamin:coenzyme M methyltransferase [Harms 1996]; methanol:coenzyme M methyltransferase [Sauer 1998, Sauer 1999, Krüer 2002]; MT2 [Sauer 1999]; methylcobamide:coenzyme M methyltransferase [LeClerc 1996]; methylcobamide:CoM methyltransferase [LeClerc 1996]; MT2-A [LeClerc 1996]; MT2-M [LeClerc 1996]
Protein in Methanosarcina acetivorans: studied in [Pritchett 2005]; genes mtaA1 and mtaA2 [Opulencia 2009]
Names used in Methanosarcina acetivorans: Co-methyl-5-hydroxybenzimidazolylcobamide:2-mercapto-ethanesulphonic acid methyltransferase [Pritchett 2005]; mtaA [Pritchett 2005]; methanol-specific methyltransferase 2 [Opulencia 2009]
Protein in Methanosarcina thermophila: gene variant mtaA-1, no expression or a low level of expression of mtaA-2 [Ding 2002]
Names used in Methanosarcina thermophila: methanol:coenzyme M methyltransferase [Ding 2002]; mtaA [Ding 2002]
Protein in Methanosarcina barkeri Fusaro / DSM 804: DSM 804, gene mtaA [Krüer 2002]
Protein in Methanosarcina barkeri DSM 804: Fusaro, gene mtaA [Harms 1996]
Protein in Methanosarcina thermophila TM-1: gene variant mtaA-1, no expression or a low level of expression of mtaA-2 [Ding 2002]

References:
[Sauer 1997] Sauer, K.; Thauer, R.K. Methanol:coenzyme M methyltransferase from Methanosarcina barkeri. Zinc dependence and thermodynamics of the methanol:cob(I)alamin methyltransferase reaction (1997), Eur. J. Biochem., 249, 280-285.
[Pritchett 2005] Pritchett, M.A.; Metcalf, W.W. Genetic, physiological and biochemical characterization of multiple methanol methyltransferase isozymes in Methanosarcina acetivorans C2A (2005), Mol. Microbiol., 56, 1183-1194.
[Opulencia 2009] Opulencia, R.B.; Bose, A.; Metcalf, W.W. Physiology and posttranscriptional regulation of methanol:coenzyme M methyltransferase isozymes in Methanosarcina acetivorans C2A (2009), J. Bacteriol., 191, 6928-6935.
[Harms 1996] Harms, U.; Thauer, R. Methylcobalamin:coenzyme M methyltransferase isoenzymes MtaA and MtbA from Methanosarcina barkeri: Cloning, sequencing and differential transcription of the encoding genes, and functional overexpression of the mtaA gene in Escherichia coli (1996), Eur. J. Biochem., 235, 653-659.
[Sauer 1998] Sauer, K.; Thauer, R.K. Methanol:coenzyme M methyltransferase from Methanosarcina barkeri - identification of the active-site histidine in the corrinoid-harboring subunit MtaC by site-directed mutagenesis (1998), Eur. J. Biochem., 253, 698-705.
[Sauer 1999] Sauer, K.; Thauer, R.K. Methanol:coenzyme M methyltransferase from Methanosarcina barkeri - substitution of the corrinoid harbouring subunit MtaC by free cob(I)alamin (1999), Eur. J. Biochem., 261, 674-681.
[Sauer 2000] Sauer, K.; Thauer, R.K. Methyl-coenzyme M formation in methanogenic archaea. Involvement of zinc in coenzyme M activation (2000), Eur. J. Biochem., 267, 2498-2504.
[Krüer 2002] Krüer, M.; Haumann, M.; Meyer-Klaucke, W.; Thauer, R.; Dau, H. The role of zinc in the methylation of the coenzyme M thiol group in methanol:coenzyme M methyltransferase from Methanosarcina barkeri: new insights from X-ray absorption spectroscopy (2002), Eur. J. Biochem., 269, 2117-2123.
[Ding 2002] Ding, Y.H.; Zhang, S.P.; Tomb, J.F.; Ferry, J.G. Genomic and proteomic analyses reveal multiple homologs of genes encoding enzymes of the methanol:coenzyme M methyltransferase system that are differentially expressed in methanol- and acetate-grown Methanosarcina thermophila (2002), FEMS Microbiol. Lett., 215, 127-132.
[LeClerc 1996] LeClerc, G.M.; Grahame, D.A. Methylcobamide:coenzyme M methyltransferase isozymes from Methanosarcina barkeri. Physicochemical characterization, cloning, sequence analysis, and heterologous gene expression (1996), J. Biol. Chem., 271, 18725-18731.
[Dong 2017] Dong, M.; Gonzalez, T.; Klems, M.; Steinberg, L.; Chen, W.; Papoutsakis, E.; Bahnson, B. In vitro methanol production from methyl coenzyme M using the Methanosarcina barkeri MtaABC protein complex (2017), Biotechnol. Prog., 33, 1243-1249 .